A KEGG ortholog group

Functional classification
  KEGG Orthology (KO) > Not Included in Pathway or Brite > Unclassified: metabolism > Enzymes with EC numbers
  Enzymes > 1. Oxidoreductases > 1.1  Acting on the CH-OH group of donors > 1.1.1  With NAD+ or NADP+ as acceptor > 1.1.1.317  this ortholog

The ortholog described above: perakine reductase
KEGG ortholog K19639
Symbol: PR
EC: 1.1.1.317

References
  Sun L et al. Purification, cloning, functional expression and characterization of perakine reductase: the first example from the AKR enzyme family, extending the alkaloidal network of the plant Rauvolfia. Plant Mol Biol 67:455-67 (2008) doi:10.1007/s11103-008-9331-7
